MNXR156069: Enoyl-CoA hydratase (18:2(2E,9Z))

Reaction: 3-hydroxy-(9Z)-octadecenoyl-CoA (MNXM1091819) = (2E,9Z)-octadecadienoyl-CoA (MNXM1093488) + H2O (WATER)
Not balanced or not checked.

The same reaction in each source database:
- BiGG ECH182_2E9Z_m (Enoyl-CoA hydratase (18:2(2E,9Z))): 3-hydroxy-(9Z)-octadecenoyl-CoA = H2O H2O + (2E,9Z)-octadecadienoyl-CoA
